ACRBP (Homo sapiens): relations recorded in Comparative Toxicogenomics Database
Gene-to-gene relations here were derived automatically, often by joining two papers through a shared chemical. They need not mean that one gene acts on the other.

ACRBP has its expression controlled by NOG [PMID 27188386].
ACRBP is affected by 17beta-estradiol [PMID 25575267, 31614463, 35192832]; Arsenic [PMID 25304211]; N(alpha)-methyl-L-tryptophan [PMID 31054353]; aristolochic acid A [PMID 33212167]; benzo[a]pyrene [PMID 27901495]; bisphenol A [PMID 31601247]; dorsomorphin [PMID 27188386]; erastin [PMID 35234341]; fulvestrant [PMID 31601247]; indometacin [PMID 16984733]; methylmercury chloride [PMID 28001369]; paracetamol [PMID 29067470]; valproic acid [PMID 23179753, 24383497, 26272509, 27188386].